An enzyme

## Reaction
* nitrite + NAD+ + H2O = nitrate + NADH + H+

## Reactions in KEGG
* Nitrite + NAD+ + H2O <=> Nitrate + NADH + H+ (R00794)

## Substrates
* nitrite; NAD+; H2O

## Products
* nitrate; NADH; H+

## Pathways
* Nitrogen metabolism (map00910)
* Metabolic pathways (map01100)
* Microbial metabolism in diverse environments (map01120)
* Nitrogen cycle (map01310)

Name of this enzyme: nitrate reductase (NADH)
EC 1.7.1.1
Class: Oxidoreductases > Acting on other nitrogenous compounds as donors > With NAD+ or NADP+ as acceptor
Systematic name: nitrite:NAD+ oxidoreductase
Also called: assimilatory nitrate reductase (ambiguous); NADH-nitrate reductase; NADH-dependent nitrate reductase; assimilatory NADH: nitrate reductase; nitrate reductase (NADH2); NADH2:nitrate oxidoreductase

## Comment
* An iron-sulfur molybdenum flavoprotein.

## Orthologs
* nitrate reductase (NAD(P)H) (NR, K10534): Arabidopsis NIA2, NIA1

## History
* EC 1.7.1.1 created 1961 as EC 1.6.6.1, transferred 2002 to EC 1.7.1.1

## References
* FEWSON CA and NICHOLAS DJ. Nitrate reductase from Pseudomonas aeruginosa. Biochim Biophys Acta 49:335-49 (1961) PMID:13699254
* Nason A. Nitrate reductases. In: Boyer PD, Lardy H, Myrback K (eds). The Enzymes. 2nd ed. Vol. 7. New York: Academic Press; 1963. p. 587-607.
* NICHOLAS DJ and NASON A. Diphosphopyridine nucleotide-nitrate reductase from Escherichia coli. J Bacteriol 69:580-3 (1955) PMID:14381380
* Spencer D. A reduced diphosphopyridine-specific nitrate reductase from germinating wheat. Aust J Biol Sci 12:181-189 (1959)
* Berks BC et al. Enzymes and associated electron transport systems that catalyse the respiratory reduction of nitrogen oxides and oxyanions. Biochim Biophys Acta 1232:97-173 (1995) PMID:8534676
